Propylene: biotransformation pathway (enviPath, EAWAG-BBD)

The bacteria that degrade propylene were initially studied for their potential to degrade chlorinated alkenes and produce optically pure epoxides ([http://www.ncbi.nlm.nih.gov/pubmed/7592382|Small, 1995]). The first metabolite of the propylene degradation pathway is 1,2-Epoxypropane. This compound is an aliphatic epoxide with known stereochemistry of 95% (R)-1,2-Epoxypropane and 5% (S)-1,2-Epoxypropane. Aliphatic epoxides have been extensively studied because of their toxicity, mutagenicity and potential carcinogenicity ([http://www.ncbi.nlm.nih.gov/pubmed/370573|Wade, 1978]). The study of propylene degradation will help to understand the way in which toxic alkene epoxides are degraded by bacteria. Propylene is also a source of carbon and energy for different bacteria such as Xanthobacter Py2. The degradation of propylene leads two compounds that can go into intermediary metabolism, acetoacetone and actetone. The reaction that produces these intermediates is catalyzed by an interesting epoxide carboxylase. In the presence of carbon dioxide this enzyme converts propylene oxide into acetoacetate. When carbon dioxide is not present, there is an enzyme artifact that releases the intermediate from the enzyme active site as acetone. Epoxide carboxylase is a four-component "multiprotein enzyme system". Each of the four enzyme component functions independently of the others: Component I is epoxyalkane:CoM transferase, Components III and IV are stereoselective 2-hydroxypropyl-CoM dehydrogenases, Component II is a dual function NADPH:2-ketopropyl-CoM oxidoreductase/carboxylase. In addition, Allen et al. (1999) reported that coenzyme M (2-mercaptoethanesulfonic acid), which serves as a C3 carrier during the reaction, is a central cofactor of propylene oxide carboxylation. Coenzyme M previously was only found in the methanogenic Archaea, where it plays a central role in the reductive formation of methane.